Curated chemical-gene interactions, Comparative Toxicogenomics Database
Organism: Homo sapiens

The compound results in increased activity of protein:
- NR1I3 (PMID 28927721)

Compound: 4-p-hydroxyphenyl-2,2,4-trimethylchroman (MeSH C519810)
